# outer membrane protein, multidrug efflux system
KEGG ortholog K19593
Symbol: opmE

Modules
  Multidrug resistance, efflux pump MexPQ-OpmE (M00769)

Functional classification
  KEGG Orthology (KO) > Brite Hierarchies > Protein families: signaling and cellular processes > Transporters
  KEGG Orthology (KO) > Brite Hierarchies > Protein families: signaling and cellular processes > Antimicrobial resistance genes
  Transporters > Other transporters > Pores ion channels
  Antimicrobial resistance genes > Gene sets > Multipdrug resistance modules > Multidrug resistance, efflux pump MexPQ-OpmE

Genes in model organisms
  Pseudomonas aeruginosa PAO1: PA3521

Cross-references
  COG: COG1538
  TC: 1.B.17 2.A.6.2.34

References
  Thaden JT et al. Quorum-sensing regulation of a copper toxicity system in Pseudomonas aeruginosa. J Bacteriol 192:2557-68 (2010) doi:10.1128/JB.01528-09
  Mima T et al. Gene cloning and properties of the RND-type multidrug efflux pumps MexPQ-OpmE and MexMN-OprM from Pseudomonas aeruginosa. Microbiol Immunol 49:999-1002 (2005) doi:10.1111/j.1348-0421.2005.tb03696.x
